PAF1 (Homo sapiens): relations recorded in Comparative Toxicogenomics Database
Pathway Commons computed the links between genes from records about chemicals. Many just mean that two genes share a chemical or a treatment in the cited papers.

PAF1 has its expression controlled by PPARA [PMID 19710929].
PAF1 is affected by Aflatoxin B2 alpha [PMID 30157460]; CGP 52608 [PMID 28238834]; CH-223191 [PMID 28655636]; Delta(9)-tetrahydrocannabinol [PMID 16597638]; FR900359 [PMID 37730182]; N(alpha)-methyl-L-tryptophan [PMID 31054353]; aflatoxin B1 [PMID 27153756]; all-trans-retinoic acid [PMID 23724009]; benzo[a]pyrene [PMID 27901495, 30157460]; benzo[e]pyrene [PMID 30157460]; copper(II) sulfate [PMID 19549813]; diazinon [PMID 22964155]; ivermectin [PMID 32959892]; methapyrilene [PMID 30157460]; ozone [PMID 35430440]; perfluorooctane-1-sulfonic acid [PMID 24301089]; pirinixic acid [PMID 19710929]; potassium dichromate [PMID 23718831]; ribonucleotide; valproic acid [PMID 25979313].
PAF1 is in a complex with RORA.